MNXR129462: amidase

Reaction: Pivalamide + hydroxylamine = Pivalylhydroxamic acid + NH4(+)
Not balanced or not checked.
Compounds:
- Pivalamide (MNXM168896; sabiorkM:24935), C5H11NO, charge 0, SMILES CC(C)(C)C(=N)O
- hydroxylamine (MNXM730229; chebi:15429), H3NO, charge 0, SMILES [H]ON([H])[H]
- Pivalylhydroxamic acid (MNXM168897; sabiorkM:24949)
- NH4(+) (MNXM729302; chebi:28938), H4N, charge 1, SMILES [H][N+]([H])([H])[H]
EC numbers: 3.5.1.4 (amidase)

The same reaction in each source database:
- SABIO-RK 10126: Hydroxylamine + Pivalamide = NH3 + Pivalylhydroxamic acid
